MNXR150558: reaction in the MetaNetX namespace

Reaction: (+)-(R)-germacrene A (MNXM1363795) + a reduced flavin (MNXM728238) + O2 (MNXM735438) = germacra-1(10),4,11(13)-trien-12-ol (MNXM1831) + an oxidized flavin (MNXM729100) + H2O (WATER)
Not balanced or not checked.
Compounds:
- (+)-(R)-germacrene A (MNXM1363795; chebi:41595), C15H24, charge 0, SMILES C=C(C)[C@H]1C/C=C(\C)CC/C=C(\C)CC1
- a reduced flavin (MNXM728238; chebi:62787), C12H11N4O2*, charge 0, SMILES [*]N1C2=CC(C)=C(C)C=C2NC2=C1NC(=O)NC2=O
- O2 (MNXM735438; chebi:15379), O2, charge 0, SMILES O=O
- germacra-1(10),4,11(13)-trien-12-ol (MNXM1831; chebi:62090), C15H24O, charge 0, SMILES C=C(CO)[C@H]1C/C=C(\C)CC/C=C(\C)CC1
- an oxidized flavin (MNXM729100; chebi:60531), C12H8N4O2*, charge -1, SMILES [*]N1C2=CC(C)=C(C)C=C2N=C2C(=O)[N-]C(=O)N=C21
- H2O (WATER; mnx:WATER), H2O, charge 0, SMILES [H]O[H]

The same reaction in each source database:
- MetaCyc RXN-8962: (+)-germacrene A + dioxygen + a reduced [NADPH-hemoprotein reductase] => germacra-1(10),4,11(13)-trien-12-ol + H2O + an oxidized [NADPH-hemoprotein reductase]
